Pathway figure: Anandamide as an intracellular messenger inducing Ca2+ influx via TRPV1
Paper: Anandamide acts as an intracellular messenger amplifying Ca2+ influx via TRPV1 channels. Mario van der Stelt, et al. EMBO J. 2005 Sep 7;24(17):3026-3037. PMC1201361, F6
Text mining of the figure suggests these Homo sapiens genes: TRPV1, FAAH, AMT

Caption: Anandamide as an intracellular messenger inducing Ca2+ influx via TRPV1. Stimulation of G-protein-coupled receptors (1) coupled to Gq/11 activates the PLC/IP3pathway (2) and results in Ca2+ mobilization from the ER (3). The increase in intracellular Ca2+ activates the biosynthetic pathway of anandamide (AEA) (4), which, alone or together with concomitant sensitizing stimuli, signals to TRPV1 (5) to gate Ca2+ entry in the cytoplasm (6). Anandamide action is terminated either by its extrusion from the cell or hydrolysis by FAAH (7).
